Organism: Homo sapiens

Ligands in cell-cell communication lists:
Chloride ion: listed by MetaLinksDB; metabolite activation; score 915
gamma-Aminobutyric acid: listed by MEBOCOST; metabolite transporter

Receptor: SLC6A8
Protein name: Sodium- and chloride-dependent creatine transporter 1